Reaction: 2-oxindole-3-acetate (MNXM1363657) = (indol-3-yl)acetate (MNXM383) + H2O (WATER)
Not balanced or not checked.

The same reaction in each source database:
- ModelSEED: H2O + Indoleacetate = 2 H+ + 2-indolinone-3-acetate

Names: RXN-3181.c; RXN-3181; rxn1127_p

Source identifiers: ModelSEED rxn23840, ModelSEED rxn33830
MetaNetX MNXR176772
